FAS1, tetrafunctional fatty acid synthase subunit FAS1 (Saccharomyces cerevisiae S288c)
============================================================

Lipid-related gene in the LIPID MAPS Proteome Database (LMP007458). Gene ID 853653. UniProt P07149.

Synonyms: -
EC Number: 2.3.1.86
Catalytic Activity: A (3R)-3-hydroxyacyl-[acyl-carrier protein] = a trans-2-enoyl-[acyl-carrier protein] + H(2)O.
Catalytic Activity: Acetyl-CoA + [acyl-carrier-protein] = CoA + acetyl-[acyl-carrier-protein].
Catalytic Activity: Acetyl-CoA + n malonyl-CoA + 2n NADPH = long- chain-acyl-CoA + n CoA + n CO(2) + 2n NADP(+).
Catalytic Activity: An acyl-[acyl-carrier protein] + NAD(+) = a trans-2,3-dehydroacyl-[acyl-carrier protein] + NADH.
Catalytic Activity: Malonyl-CoA + an [acyl-carrier-protein] = CoA + a malonyl-[acyl-carrier-protein].
Catalytic Activity: Oleoyl-[acyl-carrier-protein] + H(2)O = [acyl- carrier-protein] + oleate.
Function: Fatty acid synthetase catalyzes the formation of long- chain fatty acids from acetyl-CoA, malonyl-CoA and NADPH. The beta subunit contains domains for: [acyl-carrier-protein] acetyltransferase and malonyltransferase, S-acyl fatty acid synthase thioesterase, enoyl-[acyl-carrier-protein] reductase, and 3-hydroxypalmitoyl-[acyl-carrier-protein] dehydratase.
Similarity: Belongs to the fungal fatty acid synthetase subunit beta family
Similarity: Belongs to the fungal fatty acid synthetase subunit beta family. {ECO:0000305}.
Similarity: Contains 1 MaoC-like domain
Similarity: Contains 1 MaoC-like domain. {ECO:0000305}.
Subunit: [Alpha(6)beta(6)] hexamers of two multifunctional subunits (alpha and beta).
KEGG pathways: Fatty acid biosynthesis; Fatty acid biosynthesis, elongation; Fatty acid biosynthesis, initiation; Fatty acid metabolism; Metabolic pathways
BioCyc pathways: fatty acid biosynthesis initiation; fatty acid biosynthesis initiation II; fatty acid elongation; Y-1fatty acid elongation -- saturated; palmitate biosynthesis; palmitate biosynthesis I (animals and fungi); stearate biosynthesis; stearate biosynthesis III (fungi)
GO function: 3-hydroxyacyl-[acyl-carrier-protein] dehydratase activity (IDA); 3-hydroxyoctanoyl-[acyl-carrier-protein] dehydratase activity (IEA); [acyl-carrier-protein] S-acetyltransferase activity (IDA); [acyl-carrier-protein] S-malonyltransferase activity (IDA); enoyl-[acyl-carrier-protein] reductase (NADH) activity (IEA); enoyl-[acyl-carrier-protein] reductase (NADPH, B-specific) activity (IDA); fatty-acyl-CoA synthase activity (IEA); myristoyl-[acyl-carrier-protein] hydrolase activity (IEA); oleoyl-[acyl-carrier-protein] hydrolase activity (IEA); palmitoyl-[acyl-carrier-protein] hydrolase activity (IEA); palmitoyltransferase activity (IDA)
GO process: long-chain fatty acid biosynthetic process (IMP)
GO component: cytosol (IDA); fatty acid synthase complex (IDA); lipid particle (IDA)
Domains: Acyl transferase; Acyl transferase domain; Acyl transferase/acyl hydrolase/lysophospholipase; DUF1729; Fatty_acid_Synthase_bsu_fun; Fatty_acid_synthase; HotDog domain; MaoC-like domain